Data on one enzyme class from the literature (BRENDA)
Natural substrates and products in Saccharomyces cerevisiae: S-adenosyl-L-methionine + pseudouridine1191 in yeast 18S rRNA -> S-adenosyl-L-homocysteine + N1-methylpseudouridine1191 in yeast 18S rRNA [Eschrich 2002, Thomas 2011, Schilling 2012]; Nep1 target site identification by mass spectrometry, isotope-labeling, and fluorescence anisotropy measurements [Meyer 2011]; S-adenosyl-L-methionine + pseudouridine1191 in yeast 18S rRNA -> S-adenosyl-L-homocysteine + N1-methylpseudouridine1191 in yeast 18S rRNA (Nep1 catalyzes the psi1191 methylation in vivo. The in vivo target site for Nep1-catalyzed methylation is located within loop 35 of the 18S rRNA that contains the unique hypermodification of U1191 to 1-methyl-3-(3-amino-3-carboxypropyl)-pseudouridine) [Meyer 2011]
Substrates and products in Saccharomyces cerevisiae: S-adenosyl-L-methionine + pseudouridine1191 in yeast 18S rRNA -> S-adenosyl-L-homocysteine + N1-methylpseudouridine1191 in yeast 18S rRNA [Meyer 2011]; S-adenosyl-L-methionine + pseudouridine1191 in yeast 18S rRNA -> S-adenosyl-L-homocysteine + N1-methylpseudouridine1191 in yeast 18S rRNA (S-adenosyl-L-methionine binding structure, overview; product: S-adenosyl-L-homocysteine binding structure, overview) [Thomas 2011]
Cofactors in Saccharomyces cerevisiae: S-adenosyl-L-methionine [Eschrich 2002, Meyer 2011, Schilling 2012]
Function in Saccharomyces cerevisiae: malfunction (a temperature-sensitive ScNEP1ts1 allele is isolated and reveals a strongly increased sensitivity to paromomycin, a translational inhibitor which binds to RNA, indicating that ribosome biogenesis within the nucleolus is probably affected. Candida albicans and human NEP1 heterologously complement the essential phenotype in a Saccharomyces cerevisiae nep1 deletion mutant, the ScNEP1 spindle/microtubule phenotype is not found with HsNEP1 and CaNEP1) [Eschrich 2002]; physiological function (the rRNA modifications are thought to play a role in modulation of the three-dimensional structure of RNA and in fine-tuning its interactions with other RNAs or proteins. The protein has an essential function in ribosomal biogenesis which directly or indirectly interferes with a methylation reaction during the early steps of pre-rRNA processing necessary for the generation of 40S ribosomal subunits) [Eschrich 2002]; evolution (Nep1 is a member of the SPOUT-family of methyltransferases) [Meyer 2011]; malfunction (restored growth of a nep1-1ts mutant upon addition of S-adenosylmethionine also after preventing U1191 methylation in a DElTAsnr35 mutant. Nep1 methyltransferase activity is not affected upon introduction of the Bowen-Conradi syndrome, BCS, D86G mutation. Instead, the mutated protein shows enhanced dimerization propensity and increased affinity for its RNA-target in vitro) [Meyer 2011]; metabolism (replacement of U1191 by any other base caused significant growth deficiencies) [Meyer 2011]; physiological function (Nep1 is essential for psi119 pseudouridine methylation, but is not required for acp-modification. Nep1 has a dual function, as psi1191-methyltransferase and ribosome assembly factor) [Meyer 2011]; malfunction (mutations in Nep1 result in decreased methyl donor binding, but do not result in lethality) [Thomas 2011]; active site structure of scNep1, overview [Thomas 2011]; physiological function (Nep1 is a SPOUT RNA methyltransferase, and can catalyze methylation at the N1 of pseudouridine, it is required for 18S rRNA maturation. Nep1 is also involved in assembly of Rps19, an SSU ribosomal protein. Functional mechanism of Nep1/Emg1 N1-specific pseudouridine methyltransferase in ribosome biogenesis, structure-function relationship, overview. Nep1 recognizes its RNA site via base-specific interactions and stabilizes a stem-loop in the bound RNA. Nep1 changes rRNA structure upon binding, a uridine base is bound in the active site of Nep1, positioned for a methyltransfer at the C5 position) [Thomas 2011]
Function in Saccharomyces cerevisiae: malfunction (lethal phenotype of a DELTAnep1 deletion, deletions in ribosome quality and functional control genes lead to DELTAnep1 growth deficiency. Except for DELTArps18b, deletions in the identified ribosome biogenesis genes are synthetically lethal with DELTAnep1. The DELTAutp30 deletion itself has no phenotype but it enforces all nep1-1ts mutant phenotypes, utp30 overexpression partially restores the nep1-1ts growth deficiency) [Schilling 2012]; metabolism (Nep1 interacting genes correspond to ribosome biogenesis, i.e. RPS18A, RPS18B, RRP8, EFG1, UTP30, to ribosome quality control, i.e. UBP3, BRE5, UBP6, and to ribosome functional control, i.e. DOM34, no-go decay) [Schilling 2012]; genome-wide yeast screen to uncover synthetic interactions of DELTAnep1 [Schilling 2012]; physiological function (the nucleolar essential protein Nep1 is an important trans-acting factor in the 90S preribosome. Nep1 methylates the hypermodified psi1191 base of 18S rRNA and has an additional essential function during ribosome biogenesis, i.e. in 40S subunit synthesis. Utp30 and Nep1 act together during pre-ribosomal complex formation and, along with Rps18, provide the surface for the Rps19 assembly to the 90S pre-ribosome) [Schilling 2012]
Expression in Saccharomyces cerevisiae: down-regulated (S-adenosylmethionine suppression of Nep1, suppression of mutant ScDELTAsnr35 nep1-1ts is independent of psi1191 methylation) [Meyer 2011]
Localisation in Saccharomyces cerevisiae: microtubule (the spindle/microtubule association is specific for ScNep1p) [Eschrich 2002]; spindle (the spindle/microtubule association is specific for ScNep1p) [Eschrich 2002]; nucleolus [Meyer 2011, Thomas 2011]
Variants in Saccharomyces cerevisiae: complementation of a ScDnep1 strain with the human Nep1 (C2F) protein, the HsNEP1 open reading frame is expressed with the yeast inducible/repressible GAL1 promoter and the resulting plasmid (pGALHsNEP1) is transformed into the heterozygous ScDnep1/ScNEP1 strain CEN.SR679. After sporulation and tetrad analysis, ScDnep1 segregants complemented by the pGAL-HsNEP1 are only viable with galactose [Eschrich 2002]; D90G (a mutation in yeast Nep1 equivalent to the Bowen-Conradi syndrome, BCS, mutation in the human Nep1. Nep1 methyltransferase activity is not affected upon introduction of the BCS mutation, the mutated protein shows enhanced dimerization propensity and increased affinity for its RNA-target in vitro) [Meyer 2011]; lethal phenotype of a DELTAnep1 deletion, overexpression of RPS19B and also deletions within genes DELTAnop6 and DELTAtma23, respectively, which both encode small, positively charged fungal-specific proteins, suppress the DELTAnep1 growth deficiency. Identification of DELTanep1-specific genetic interactions, polysome profiles and phenotypes, overview. DELTAAutp30 enhances the phenotype of DELTAnep1 and is a multi-copy suppressor [Schilling 2012]
Subunits in Saccharomyces cerevisiae: x * 28000 [Eschrich 2002]; x * 32000, His6-tagged Nep1, SD-PAGE [Meyer 2011]; dimer (structure of the dimerization interface of scNep1, overview) [Thomas 2011]
Molecular weight in Saccharomyces cerevisiae: 28000 Da (x * 28000) [Eschrich 2002]; 32000 Da (x * 32000, His6-tagged Nep1, SD-PAGE) [Meyer 2011]
pH optimum in Saccharomyces cerevisiae: 7.5 (assay at) [Meyer 2011]
Temperature optimum in Saccharomyces cerevisiae: 37 °C (assay at) [Meyer 2011]
Crystal structure in Saccharomyces cerevisiae: recombinant detagged scNep1 dimer bound to S-adenosyl homocysteine and in complexes with RNA, i.e. one molecule and two molecules of cognate RNA, X-ray diffraction structure determination and analysis at 1.80-1.90 A and at 3.00 A resolution, respectively [Thomas 2011]
Cloning in Saccharomyces cerevisiae: gene NEP1, DNA and amino acid sequence determination and analysis, sequence comparisons, expression of the GFP-tagged ScNEP1 in enzyme-deficient Saccharomyces cerevisiae strain CEN.SR679 in the nucleus [Eschrich 2002]; gene NEP1, expression of N-terminally His6-tagged wild-type and D90G mutant Nep1 in Escherichia coli strain XL1-blue [Meyer 2011]; expression of His6-tagged Nep1 in Escherichia coli strain RosettaTM-DE3-pLysS [Thomas 2011]
Purification in Saccharomyces cerevisiae: recombinant N-terminally His6-tagged wild-type and D90G mutant Nep1 from Escherichia coli strain XL1-blue by nickel affinity chromatography and gel filtration [Meyer 2011]; recombinant His6-tagged Nep1 from Escherichia coli strain RosettaTM-DE3-pLysS by nickel affinity chromatography, cleavage of the tag by TEV protease, and two steps of gel filtration to over 99% purity [Thomas 2011]; native enzyme partially from subcellular fractions by sucrose density gradient fractionation [Schilling 2012]
Natural substrates and products in Homo sapiens: S-adenosyl-L-methionine + pseudouridine1191 in yeast 18S rRNA -> S-adenosyl-L-homocysteine + N1-methylpseudouridine1191 in yeast 18S rRNA [Wurm 2010, Meyer 2011]
Substrates and products in Homo sapiens: RNA-binding specificity by in vitro using fluorescence quenching assays and yeast three-hybrid screening. Identification of the binding site for methylation target RNAs by NMR-spectroscopy, overview [Wurm 2010]; S-adenosyl-L-methionine + pseudouridine1191 in yeast 18S rRNA -> S-adenosyl-L-homocysteine + N1-methylpseudouridine1191 in yeast 18S rRNA (RNA-oligonucleotides corresponding to nucleotides 1245-1255 of human 18S rRNA and containing pseudouridine (5'-GACWCAACACG-3') at position 1248. This position corresponds to nucleotide 914 of Methanocaldococcus jannaschii 16S rRNA and to nt 1191 of yeast 18S rRNA; product: product identification by MALDI-mass spectrometrical analysis) [Wurm 2010]
Cofactors in Homo sapiens: S-adenosyl-L-methionine [Eschrich 2002, Wurm 2010, Meyer 2011]
Function in Homo sapiens: human NEP1 heterologously complements the essential phenotype in a Saccharomyces cerevisiae nep1 deletion mutant [Eschrich 2002]; physiological function (the rRNA modifications are thought to play a role in modulation of the three-dimensional structure of RNA and in fine-tuning its interactions with other RNAs or proteins) [Eschrich 2002]; evolution (Nep1 belongs to the SPOUT-class RNA methyltransferases, Nep1 subfamily) [Wurm 2010]; evolution (Nep1 is a member of the SPOUT-family of methyltransferases) [Meyer 2011]; malfunction (Nep1 mutation D86G causes the Bowen-Conradi syndrome, BCS, that results in severe pre and postnatal growth and psychomotor retardation, microcephaly, micrognathia, rocker bottom feet and early childhood death, overview. Human HsNep1D86G protein shows a strongly increased interaction of the monomers) [Meyer 2011]
Localisation in Homo sapiens: nucleolus [Eschrich 2002, Meyer 2011]
Source tissue in Homo sapiens: HeLa cell [Eschrich 2002]
Variants in Homo sapiens: complementation of a ScDnep1 strain with the human Nep1 (C2F) protein, the HsNEP1 open reading frame is expressed with the yeast inducible/repressible GAL1 promoter and the resulting plasmid (pGALHsNEP1) is transformed into the heterozygous ScDnep1/ScNEP1 strain CEN.SR679. After sporulation and tetrad analysis, ScDnep1 segregants complemented by the pGAL-HsNEP1 are only viable with galactose [Eschrich 2002]; D86G (the mutation causes the Bowen-Conradi syndrome) [Wurm 2010]
Subunits in Homo sapiens: dimer (three-dimensional structure of the Nep1 dimer, overview) [Wurm 2010]
pH optimum in Homo sapiens: 7.5 (assay at) [Wurm 2010, Meyer 2011]
Temperature optimum in Homo sapiens: 37 °C (assay at) [Wurm 2010, Meyer 2011]
Cloning in Homo sapiens: gene NEP1, recombinant expression of His-tagged Nep1 in Escherichia coli strain M15(pREP4) [Wurm 2010]; gene NEP1, stable expression of GFP-tagged wild-type and D86G mutant Nep1 in 293T cells under control of the tetracycline-inducible promoter, expression of N-terminally His6-tagged wild-type and D90G mutant Nep1 in Escherichia coli strain XL1-blue [Meyer 2011]
Purification in Homo sapiens: recombinant His-tagged Nep1 from Escherichia coli strain M15(pREP4) by nickel affinity chromatography [Wurm 2010]; recombinant N-terminally His6-tagged wild-type and D90G mutant Nep1 from Escherichia coli strain XL1-blue by nickel affinity chromatography and gel filtration [Meyer 2011]
Natural substrates and products in Methanocaldococcus jannaschii: S-adenosyl-L-methionine + pseudouridine1191 in yeast 18S rRNA -> S-adenosyl-L-homocysteine + N1-methylpseudouridine1191 in yeast 18S rRNA [Taylor 2008, Wurm 2010]
Substrates and products in Methanocaldococcus jannaschii: S-adenosyl-L-methionine + pseudouridine1191 in yeast 18S rRNA -> S-adenosyl-L-homocysteine + N1-methylpseudouridine1191 in yeast 18S rRNA (S-adenosyl-L-methionine binding site structure, overview; product: S-adenosyl-L-homocysteine binds to Nep1 at a preformed binding site that is topologically equivalent to the cofactor binding site in other SPOUT-class methyltransferases, intermolecular interactions, overview) [Taylor 2008]; the Methanocaldococcus jannaschii Nep1 binds to the Saccharomyces cerevisiae Nep1 RNA consensus sequence 5'-UUCAAC-3' in the Methanocaldococcus jannaschii 16S rRNA. The region of Methanocaldococcus jannaschii 16S rRNA is equivalent to nt 1190-1195 in yeast 18S rRNA including the m1acp3-psi nucleotide at position 1191. And binding of MjNep1 to a 6mer RNA containing the consensus sequence 5'-UUCAAC-3'. Even a 5'-truncated RNA lacking the first uridine of the consensus sequence is bound with comparable affinity. RNA-binding specificity by in vitro using fluorescence quenching assays and yeast three-hybrid screening. Identification of the binding site for methylation target RNAs by NMR-spectroscopy, overview [Wurm 2010]; S-adenosyl-L-methionine + pseudouridine1191 in yeast 18S rRNA -> S-adenosyl-L-homocysteine + N1-methylpseudouridine1191 in yeast 18S rRNA (product: product identification by 1H-NMR-spectroscopy) [Wurm 2010]
Cofactors in Methanocaldococcus jannaschii: S-adenosyl-L-methionine [Taylor 2008, Wurm 2010]
Inhibitors (-) in Methanocaldococcus jannaschii: sinefungin (sinefungin binds to Nep1 at a preformed binding site that is topologically equivalent to the cofactor binding site in other SPOUT-class methyltransferases) [Taylor 2008]
Function in Methanocaldococcus jannaschii: malfunction (addition of SAM to the medium restores growth at elevated temperatures in yeast with temperature sensitive mutants of the yeast Nep1 protein) [Taylor 2008]; active site structure and ligand binding, overview [Taylor 2008]; physiological function (Nep1 is a genuine rRNA methyltransferase and is essential for ribosome biogenesis) [Taylor 2008]; evolution (Nep1 belongs to the SPOUT-class RNA methyltransferases, Nep1 subfamily) [Wurm 2010]; physiological function (MjNep1 binds its RNA target along an extended basic surface cleft at the dimer interface that involves both insertions to the SPOUT-class core fold in an orientation consistent with the proposed methylation of nt 914 in Methanocaldococcus jannaschii 16S rRNA) [Wurm 2010]
Subunits in Methanocaldococcus jannaschii: Nep1 monomer and dimer structures, detailed overview [Taylor 2008]; dimer (three-dimensional structure of the Nep1 dimer, overview) [Wurm 2010]
pH optimum in Methanocaldococcus jannaschii: 7.5 (assay at) [Wurm 2010]
Temperature optimum in Methanocaldococcus jannaschii: 65 °C (assay at) [Wurm 2010]
Crystal structure in Methanocaldococcus jannaschii: Nep1 in its free form and bound to S-adenosylhomocysteine or the antibiotic and general methyltransferase inhibitor sinefungin, hanging drop vapour diffusion method, 10-15 mg/ml protein in 100 mM BisTris-propane buffer, pH 9.5, 6-10% PEG 400, 30-48% glycerol, and 0-400 mM trimethylamine-N-oxide, at 4°C, crystals of the selenomethionine containing protein in the presence or absence of a 3fold excess of S-adenosyl-L-homocysteine are grown under similar conditions at 16°C, X-ray diffraction structure determination and analysis at 2.2 A, 2.15 A, and 2.25 A resolution, respectively [Taylor 2008]
Cloning in Methanocaldococcus jannaschii: gene NEP1, DNA and amino acid sequence determination and analysis, expression in Escherichia coli strain BL21(DE3) [Taylor 2008]; gene NEP1, recombinaant expression of Nep1 [Wurm 2010]
Purification in Methanocaldococcus jannaschii: recombinant Nep1p from Escherichia coli strain BL21(DE3) by ion exchange chromatography and gel filtration [Taylor 2008]; recombinant Nep1 by cation exchange chromatography and gel filtration [Wurm 2010]
Natural substrates and products in Archaeoglobus fulgidus: S-adenosyl-L-methionine + pseudouridine1191 in yeast 18S rRNA -> S-adenosyl-L-homocysteine + N1-methylpseudouridine1191 in yeast 18S rRNA [Thomas 2011]
Substrates and products in Archaeoglobus fulgidus: S-adenosyl-L-methionine + pseudouridine1191 in yeast 18S rRNA -> S-adenosyl-L-homocysteine + N1-methylpseudouridine1191 in yeast 18S rRNA (S-adenosyl-L-methionine binding structure, overview; product: S-adenosyl-L-homocysteine binding structure, overview) [Thomas 2011]
Function in Archaeoglobus fulgidus: physiological function (Nep1 is a SPOUT RNA methyltransferase, and can catalyze methylation at the N1 of pseudouridine, it is required for 18S rRNA maturation. Nep1 is also involved in assembly of Rps19, an SSU ribosomal protein. Functional mechanism of Nep1/Emg1 N1-specific pseudouridine methyltransferase in ribosome biogenesis, structure-function relationship, overview) [Thomas 2011]
Subunits in Archaeoglobus fulgidus: dimer [Thomas 2011]
Crystal structure in Archaeoglobus fulgidus: recombinant detagged wild-type and selenomethionine-labeled afNep1 dimer bound to S-adenosyl homocysteine, X-ray diffraction structure determination and analysis at 1.45-2.0 A resolution [Thomas 2011]
Cloning in Archaeoglobus fulgidus: expression of wild-type and selenomethionine-labeled His6-tagged Nep1 in Escherichia coli strain RosettaTM-DE3-pLysS [Thomas 2011]
Purification in Archaeoglobus fulgidus: recombinant wild-type and selenomethionine-labeled His6-tagged Nep1 from Escherichia coli strain RosettaTM-DE3-pLysS by nickel affinity chromatography, cleavage of the tag by TEV protease, and two steps of gel filtration to over 99% purity [Thomas 2011]
Cofactors in Candida albicans: S-adenosyl-L-methionine [Eschrich 2002]
Function in Candida albicans: Candida albicans NEP1 heterologously complements the essential phenotype in a Saccharomyces cerevisiae nep1 deletion mutant [Eschrich 2002]; physiological function (the rRNA modifications are thought to play a role in modulation of the three-dimensional structure of RNA and in fine-tuning its interactions with other RNAs or proteins) [Eschrich 2002]
Localisation in Candida albicans: nucleolus [Eschrich 2002]
Variants in Candida albicans: construction of a heterozygous CaDnep1/CaNEP1 strain CAE8 after replacement of one CaNEP1 wild-type allele with a CaURA3 marker and introduction of GFP-open reading frame driven by the methionine/cysteine-repressible CaMET3 promoter in front of the gene. Without high concentrations of methionine and cysteine in the medium, the resulting strain is viable, but addition of 2.5 mM methionine and 2.5 mM cysteine strongly impairs growth [Eschrich 2002]
Cloning in Candida albicans: gene NEP1, DNA and amino acid sequence determination and analysis [Eschrich 2002]
Cofactors in [Candida] glabrata: S-adenosyl-L-methionine [Eschrich 2002]
Function in [Candida] glabrata: physiological function (the rRNA modifications are thought to play a role in modulation of the three-dimensional structure of RNA and in fine-tuning its interactions with other RNAs or proteins) [Eschrich 2002]
Localisation in [Candida] glabrata: nucleolus [Eschrich 2002]
Variants in [Candida] glabrata: construction of a heterozygous CaDnep1/CaNEP1 strain CAE8 after replacement of one CaNEP1 wild-type allele with a CaURA3 marker and introduction of GFP-open reading frame driven by the methionine/cysteine-repressible CaMET3 promoter in front of the gene. Without high concentrationsof methionine and cysteine in the medium, the resulting strain is viable, but addition of 2.5 mM methionine and 2.5 mM cysteine strongly impairs growth [Eschrich 2002]
Cloning in [Candida] glabrata: gene NEP1, DNA and amino acid sequence determination and analysis [Eschrich 2002]
Natural substrates and products in Methanocaldococcus jannaschii DSM 2661: S-adenosyl-L-methionine + pseudouridine1191 in yeast 18S rRNA -> S-adenosyl-L-homocysteine + N1-methylpseudouridine1191 in yeast 18S rRNA [Taylor 2008]
Substrates and products in Methanocaldococcus jannaschii DSM 2661: S-adenosyl-L-methionine + pseudouridine1191 in yeast 18S rRNA -> S-adenosyl-L-homocysteine + N1-methylpseudouridine1191 in yeast 18S rRNA (S-adenosyl-L-methionine binding site structure, overview; product: S-adenosyl-L-homocysteine binds to Nep1 at a preformed binding site that is topologically equivalent to the cofactor binding site in other SPOUT-class methyltransferases, intermolecular interactions, overview) [Taylor 2008]
Natural substrates and products in Saccharomyces cerevisiae CEN.PK2: S-adenosyl-L-methionine + pseudouridine1191 in yeast 18S rRNA -> S-adenosyl-L-homocysteine + N1-methylpseudouridine1191 in yeast 18S rRNA [Eschrich 2002]

Enzyme: EC 2.1.1.260: rRNA small subunit pseudouridine methyltransferase Nep1.
Synonyms: Bowen-Conradi syndrome protein, Emg1, Emg1p, essential for mitotic growth 1, N1-specific pseudouridine methyltransferase, Nep1, Nep1 methyltransferase, Nep1p, nucleolar essential protein 1, pseudouridine N1-methyltransferase, pseudouridine-N1-specific methyltransferase
MetaCyc pathways: N1-methyl-N3-aminocarboxypropyl-pseudouridine-modified rRNA biosynthesis
Protein in Saccharomyces cerevisiae: and isogenic strains, gene YLR186w or NEP1 or EMG1 [Eschrich 2002]; gene NEP1 [Meyer 2011]; studied in [Thomas 2011]; strains from BY strain background or isogenic to strain CEN.PK2, gene nep1 [Schilling 2012]
Names used in Saccharomyces cerevisiae: Emg1p [Eschrich 2002]; essential for mitotic growth 1 [Eschrich 2002]; Nep1p [Eschrich 2002]; nucleolar essential protein 1 [Eschrich 2002]; Bowen-Conradi syndrome protein [Meyer 2011]; Emg1 [Meyer 2011, Thomas 2011, Schilling 2012]; Nep1 [Meyer 2011, Thomas 2011, Schilling 2012]; N1-specific pseudouridine methyltransferase [Thomas 2011]; pseudouridine N1-methyltransferase [Thomas 2011]
Protein in Homo sapiens: gene NEP1 [Eschrich 2002, Meyer 2011]; studied in [Wurm 2010]
Names used in Homo sapiens: Emg1p [Eschrich 2002]; essential for mitotic growth 1 [Eschrich 2002]; Nep1p [Eschrich 2002]; nucleolar essential protein 1 [Eschrich 2002]; Emg1 [Wurm 2010, Meyer 2011]; Nep1 [Wurm 2010, Meyer 2011]; Nep1 methyltransferase [Wurm 2010]; pseudouridine-N1-specific methyltransferase [Wurm 2010]; Bowen-Conradi syndrome protein [Meyer 2011]
Protein in Methanocaldococcus jannaschii: nep1 (Q57977) [Taylor 2008]; studied in [Wurm 2010]
Names used in Methanocaldococcus jannaschii: Nep1 [Taylor 2008, Wurm 2010]; Emg1 [Wurm 2010]; Nep1 methyltransferase [Wurm 2010]; pseudouridine-N1-specific methyltransferase [Wurm 2010]
Protein in Archaeoglobus fulgidus: nep1 (O29524) [Thomas 2011]
Names used in Archaeoglobus fulgidus: Emg1 [Thomas 2011]; N1-specific pseudouridine methyltransferase [Thomas 2011]; Nep1 [Thomas 2011]; pseudouridine N1-methyltransferase [Thomas 2011]
Protein in Candida albicans: NEP1 (Q9P8P7) (derived from the clinical isolate SC5314, gene NEP1) [Eschrich 2002]
Names used in Candida albicans: Emg1p [Eschrich 2002]; essential for mitotic growth 1 [Eschrich 2002]; Nep1p [Eschrich 2002]; nucleolar essential protein 1 [Eschrich 2002]
Protein in [Candida] glabrata: NEP1 (Q96UP2) (derived from the clinical isolate SC5314, gene NEP1) [Eschrich 2002]
Names used in [Candida] glabrata: Emg1p [Eschrich 2002]; essential for mitotic growth 1 [Eschrich 2002]; Nep1p [Eschrich 2002]; nucleolar essential protein 1 [Eschrich 2002]
Protein in Methanocaldococcus jannaschii DSM 2661: nep1 (Q57977) [Taylor 2008]
Protein in Saccharomyces cerevisiae CEN.PK2: and isogenic strains, gene YLR186w or NEP1 or EMG1 [Eschrich 2002]
Protein in Candida albicans RM1000: NEP1 (Q9P8P7) (derived from the clinical isolate SC5314, gene NEP1) [Eschrich 2002]
Protein in [Candida] glabrata CBS 138: NEP1 (Q96UP2) (derived from the clinical isolate SC5314, gene NEP1) [Eschrich 2002]

References:
[Eschrich 2002] Eschrich, D.; Buchhaupt, M.; Koetter, P.; Entian, K.D. Nep1p (Emg1p), a novel protein conserved in eukaryotes and archaea, is involved in ribosome biogenesis (2002), Curr. Genet., 40, 326-338.
[Taylor 2008] Taylor, A.B.; Meyer, B.; Leal, B.Z.; Koetter, P.; Schirf, V.; Demeler, B.; Hart, P.J.; Entian, K.D.; Woehnert, J. The crystal structure of Nep1 reveals an extended SPOUT-class methyltransferase fold and a pre-organized SAM-binding site (2008), Nucleic Acids Res., 36, 1542-1554.
[Wurm 2010] Wurm, J.; Meyer, B.; Bahr, U.; Held, M.; Frolow, O.; Koetter, P.; Engels, J.; Heckel, A.; Karas, M.; Entian, K.; Woehnert, J. The ribosome assembly factor Nep1 responsible for Bowen-Conradi syndrome is a pseudouridine-N1-specific methyltransferase (2010), Nucleic Acids Res., 38, 2387-2398.
[Meyer 2011] Meyer, B.; Wurm, J.P.; Koetter, P.; Leisegang, M.S.; Schilling, V.; Buchhaupt, M.; Held, M.; Bahr, U.; Karas, M.; Heckel, A.; Bohnsack, M.T.; Woehnert, J.; Entian, K.D. The Bowen-Conradi syndrome protein Nep1 (Emg1) has a dual role in eukaryotic ribosome biogenesis, as an essential assembly factor and in the methylation of psi1191 in yeast 18S rRNA (2011), Nucleic Acids Res., 39, 1526-1537.
[Thomas 2011] Thomas, S.R.; Keller, C.A.; Szyk, A.; Cannon, J.R.; Laronde-Leblanc, N.A. Structural insight into the functional mechanism of Nep1/Emg1 N1-specific pseudouridine methyltransferase in ribosome biogenesis (2011), Nucleic Acids Res., 39, 2445-2457.
[Schilling 2012] Schilling, V.; Peifer, C.; Buchhaupt, M.; Lamberth, S.; Lioutikov, A.; Rietschel, B.; Koetter, P.; Entian, K.D. Genetic interactions of yeast NEP1 (EMG1), encoding an essential factor in ribosome biogenesis (2012), Yeast, 29, 167-183.